Pathway figure: Tetrandrine inhibits the proliferation of mesangial cells induced by enzymatically deglycosylated human IgA1 via IgA receptor/MAPK/NFKB signaling pathway
Paper: Tetrandrine inhibits the proliferation of mesangial cells induced by enzymatically deglycosylated human IgA1 via IgA receptor/MAPK/NF-κB signaling pathway. Wencheng Xu, et al. Front Pharmacol. 2023;14:1150829. PMC10308221, F8

Caption: Possible action mechanisms of tetrandrine to inhibit the proliferation of mesangial cells induced by deglycosylated human IgA1. Deglycosylated human IgA1 molecule stimulated the expression of IgA1 receptor, CD71 and β4GALT1. Consequently, MAPK/NF-κB signaling pathway was activated, resulting in triggering cell cycle to regulate mesangial cell proliferation. Tetrandrine decreased the expression of IgA1 receptor, CD71 and β4GALT1, and thus, inhibited the activation of MAPK/NF-κB, resulting in triggering cell cycle arrest to stop at S phase companied with the upregulating of cyclin A2 and downregulating of cyclin D. Taken together, tetrandrine possibly inhibited the proliferation of mesangial cells induced by enzymatically deglycosylated human IgA1 via IgA receptor/MAPK/NF-κB signaling pathway.
